16S-rRNA-adenine1408 (cpd21824) in ModelSEED biochemistry

formula C10H11N5O10P2R2, charge -2; SMILES *OP(=O)([O-])OC[C@H]1O[C@@H](n2cnc3c(N)ncnc32)[C@H](O)[C@@H]1OP(=O)([O-])O*

Synonyms: 16S -rRNA adenine; 18s rRNA adenine; 23S rRNA adenine; 23S rRNA adenosine; 23S-rRNA-adenine-2030; 25S rRNA adenine; 25S-rRNA-adenine-2142; 25S-rRNA-adenine-645

MetaCyc 16S-rRNA-Adenines, 16S-rRNA-adenine1408, 18s-rRNA-Adenines

Formed in:
- O2 + 2-Oxoglutarate + 23S-rRNA-N6-methyladenine1618 <=> CO2 + Succinate + Formaldehyde + 16S-rRNA-adenine1408 (rxn40667, EC 1.14.11.53)
- O2 + 2-Oxoglutarate + tRNA containing N1-methyladenine <=> CO2 + Succinate + Formaldehyde + H+ + 16S-rRNA-adenine1408 (rxn47067, EC 1.14.11.54)
Consumed in:
- S-Adenosyl-L-methionine + 16S-rRNA-adenine1408 <=> S-Adenosyl-homocysteine + 16S-rRNA-N1-methyladenine1408 (rxn21977, EC 2.1.1.180)
- DMAPP + 16S-rRNA-adenine1408 <=> PPi + N-6-isopentyl adenosine-37 tRNA (rxn41166, EC 2.5.1.75)
- H2O + H+ + 16S-rRNA-adenine1408 <=> NH3 + tRNA-Arg-inosine34 (rxn42432, EC 3.5.4.33, 3.5.4.34)
- S-Adenosyl-L-methionine + 16S-rRNA-adenine1408 <=> S-Adenosyl-homocysteine + H+ + 23S-rRNA-N6-methyladenine1618 (rxn42603, EC 2.1.1.266, 2.1.1.346)
- 2 S-Adenosyl-L-methionine + 16S-rRNA-adenine1408 + 2 Reduced-2Fe-2S-Ferredoxins <=> S-Adenosyl-homocysteine + L-Methionine + 5'-Deoxyadenosine + 23S-rRNA-2-O-methyladenosine1067 + 2 Oxidized-2Fe-2S-Ferredoxins (rxn43069)
- S-Adenosyl-L-methionine + 16S-rRNA-adenine1408 <=> S-Adenosyl-homocysteine + tRNA containing N1-methyladenine (rxn43822, EC 2.1.1.286, 2.1.1.287)
- 2 S-Adenosyl-L-methionine + 16S-rRNA-adenine1408 <=> 2 S-Adenosyl-homocysteine + 2 H+ + N6N6-Dimethyladenine-Containing-rRNAs (rxn44007)
- 16S-rRNA-adenine1408 + L-Threonylcarbamoyladenylate <=> AMP + H+ + N6-L-threonylcarbamoyladenine37-tRNAs (rxn46535, EC 2.3.1.234)
- H2O + 16S-rRNA-adenine1408 <=> Adenine + AP-Site-Created (rxn46707)
- S-Adenosyl-L-methionine + 16S-rRNA-adenine1408 <=> S-Adenosyl-homocysteine + H+ + tRNAs-Containing-N6-Methyladenine (rxn48178, EC 2.1.1.55)